bifunctional chitinase/lysozyme
KEGG ortholog K13381
Symbol: chiA
EC: 3.2.1.14, 3.2.1.17

[Reactions catalysed]
- Chitin + H2O <=> N-Acetyl-D-glucosamine + Chitin (R01206)
- Chitin + H2O <=> Chitobiose + Chitin (R02334)

[Pathways]
- Amino sugar and nucleotide sugar metabolism (map00520)
- Metabolic pathways (map01100)

[Functional classification]
- Enzymes > 3. Hydrolases > 3.2  Glycosylases > 3.2.1  Glycosidases, i.e. enzymes that hydrolyse O- and S-glycosyl compounds > 3.2.1.14  chitinase
- Enzymes > 3. Hydrolases > 3.2  Glycosylases > 3.2.1  Glycosidases, i.e. enzymes that hydrolyse O- and S-glycosyl compounds > 3.2.1.17  lysozyme

[Genes in model organisms]
- Escherichia coli K-12 MG1655: chiA

[Cross-references]
- GO: 0004568 0003796
- CAZy: CBM15 GH18

[References]
- Francetic O et al. The ChiA (YheB) protein of Escherichia coli K-12 is an endochitinase whose gene is negatively controlled by the nucleoid-structuring protein H-NS. Mol Microbiol 35:1506-17 (2000) doi:10.1046/j.1365-2958.2000.01817.x
